Curated chemical-gene interactions, Comparative Toxicogenomics Database
Organism: Eremias argus

Effects on cell and tissue processes:
- [cyfluthrin results in decreased regulation of cellular metabolic process] which results in increased abundance of the compound, in Liver (PMID 32203733)

Compound: 3-Hydroxybutyric Acid (MeSH D020155)
